Regulon: RcnR regulon
Organism: Citrobacter koseri ATCC BAA-895
Source: RegPrecise 3
Regulator type: Transcription factor
Regulation mode: repressor
Size: 2 genes in 2 operons
Method: comparative genomics reconstruction; positions are relative to the first gene's start codon
Biological process: Cobalt resistance; Nickel resistance
Effector: Nickel ion, (Ni2+); Cobalt ion, (Co2+)
Regulator family: CsoR
Regulator locus tag: CKO_04229
Regulog: RcnR - Enterobacteriales

Regulated operons:
Operon rcnR
  Sites: TACTCCCCCCCAGTA at -84 (score 5.4); TACTACCCCCCAGTA at -64 (score 5.2)
  rcnR (CKO_04229): Cobalt and nickel resistance transcriptional regulator RcnR
Operon rcnA
  Sites: TACTGGGGGGTAGTA at 22 (score 5.2); TACTGGGGGGGAGTA at 42 (score 5.4)
  rcnA (CKO_04230): Nickel/cobalt efflux transporter RcnA
